Organism: Homo sapiens
Source: PhosphoSitePlus regulatory sites

Modified sites with a known effect (6):
- K240 acetylation: NMNSGLNkSPPLGGA | process: transcription, induced | PMID 22973553
- K252 acetylation: GGAQTISkNTEQRPQ | process: transcription, induced | PMID 22973553
- T312 phosphorylation: TNGEFKMtDPDEVAR | domain Ets | function: protein degradation; molecular association, regulation; acetylation | process: transcription, induced; transcription, inhibited; transcription, altered | protein binding: p300 (disrupted) | other binding: DNA (induced) | note: inhibited transcription of CDH5, PECAM1, PDGFB and MMP9 genes, impaired leaky vessels | PMID 19158279; 21321929; 24058639; 25707716
- K334 ubiquitylation: KPNMNYDkLSRALRY | domain Ets | function: protein degradation | PMID 27875302
- K380 acetylation: PTESSMYkYPSDISY | function: protein degradation; molecular association, regulation | process: transcription, induced | other binding: DNA (disrupted) | PMID 17884818; 22973553; 24058639
- K397 acetylation: SYHAHQQkVNFVPPH | process: transcription, induced | PMID 22973553

Protein: FLI1 (Fli-1 proto-oncogene, ETS transcription factor)
Protein type: DNA-binding; Oncoprotein; Transcription factor
UniProt: Q01543
